MNXR97522: 2,6 dimethylheptanoyl crn transport

Reaction: O-2,6-dimethylheptanoyl-(R)-carnitine (MNXM1103756) [side 1] = O-2,6-dimethylheptanoyl-(R)-carnitine (MNXM1103756) [side 2]
Mass and charge balanced. Transport between compartments.
Compounds:
- O-2,6-dimethylheptanoyl-(R)-carnitine (MNXM1103756; chebi:84843), C16H31NO4, charge 0, SMILES CC(C)CCCC(C)C(=O)O[C@H](CC(=O)[O-])C[N+](C)(C)C

The same reaction in each source database:
- BiGG DMHPTCRNt (2,6 dimethylheptanoyl crn transport): 2,6 dimethylheptanoyl carnitine [mitochondrion] = 2,6 dimethylheptanoyl carnitine [cytosol]
- BiGG DMHPTCRNte (2,6 dimethylheptanoyl carnitine transport): 2,6 dimethylheptanoyl carnitine [extracellular] = 2,6 dimethylheptanoyl carnitine [cytosol]
- BiGG EX_dmhptcrn_e (2,6 dimethylheptanoyl carnitine exchange): 2,6 dimethylheptanoyl carnitine [model boundary] = 2,6 dimethylheptanoyl carnitine [extracellular]
- VMH DMHPTCRNt: 2,6 dimethylheptanoyl carnitine [cytosol] => 2,6 dimethylheptanoyl carnitine [mitochondrion]
- VMH DMHPTCRNte: 2,6 dimethylheptanoyl carnitine [cytosol] => 2,6 dimethylheptanoyl carnitine [extracellular]
- VMH DMHPTCRNtr: 2,6 dimethylheptanoyl carnitine [extracellular] => 2,6 dimethylheptanoyl carnitine [cytosol]
